One subsystem of Curated model of A. baumannii ATCC 19606 (BioModels MODEL2406250008), a genome-scale metabolic model of Acinetobacter baumannii ATCC 19606 = CIP 70.34 = JCM 6841: 1 reaction and 1 gene.

reaction | equation | compartment | EC | gene rule | PMID
D-Gluconate:NADP+ 2-oxidoreductase | NADP+ + D-Gluconic acid <-> NADPH + H+ + 2-Keto-D-gluconic acid | cytoplasm | 1.1.1.215 | PROKKA_02376 | -

Subsystem: Pentose phosphate pathway; rn01100 Metabolic pathways; rn01120 Microbial metabolism in diverse environments